Automatic matches of the figure's words to Homo sapiens gene names (unchecked): CREB1, EGR1, EGFR, GSK3B, CTNNB1
Automatic matches of the figure's words to Mus musculus gene names (unchecked): Creb1, Egfr, Ctnnb1

Caption: PGE2-EP receptor signaling pathways. Four major types of EP receptors are involved in the signaling pathway mediated via different G proteins (p/q, αs and αi) using different second messenger. PGE2 induces intracellular Ca2+ or cAMP when it couples and signals through EP1 or EP2/4 receptors respectively. However, it reduces intracellular cAMP when it signals through EP3 receptors. Several different kinases are involved in PGE2 induced signaling pathways. PGE2-EP4 receptor coupling induces TNFα, cyclin D and angiogenesis using a specific pathway that is mediated via different MAP kinases. PGE2 also promotes cancer cell proliferation and inhibits apoptosis. It also induces COX-2 gene transcription and induces cell proliferation. On the other hand, it could also inhibit cell cycle through phosphorylation of Akt, GSK-3β and β-catenin. Abbreviations: AC, adenylate cyclase; DAG, diacylglycerol; IP3, inositol triphosphate; PIP2, phosphatidylinositol diphosphate; PKA, protein kinase A; PKC, protein kinase C; PI3K, phosphoinositide-3-kinase; Akt, protein kinase B; ERK, extracellular signal-regulated protein kinase; JNK, c-Jun N-terminal kinase; EGR-1, early growth response 1; EGFR, epidermal growth factor receptor; FGFR, fibroblast growth factor receptor; GSK-3, glycogen synthase kinase-3; ®, phosphorylation; ↑, up regulated; ↓, down regulated; X, inhibition.
Paper: Prostaglandin E2 receptor distribution and function in the gastrointestinal tract. I Dey, et al. Br J Pharmacol. 2006 Nov;149(6):611-623. PMC2014644, F2
Pathway figure: PGE2-EP receptor signaling pathways
